A compound

Properties:
* Formula: C25H40ClNO3
* Exact mass: 437.2697
* Mol weight: 438.043

The compound described above: ORG 20599
KEGG compound C13804

Cross-references:
* PubChem: 854049
* ChEBI: 34899
* NIKKAJI: J830.307J
